Ortholog: inositol-1,3,4-trisphosphate 5/6-kinase / inositol-tetrakisphosphate 1-kinase
KEGG ortholog K00913
Symbol: ITPK1
EC: 2.7.1.159, 2.7.1.134

Reactions catalysed:
- ATP + 1D-myo-Inositol 1,3,4-trisphosphate <=> ADP + 1D-myo-Inositol 1,3,4,5-tetrakisphosphate (R03428)
- ATP + 1D-myo-Inositol 1,3,4-trisphosphate <=> ADP + 1D-myo-Inositol 1,3,4,6-tetrakisphosphate (R03429)
- ATP + 1D-myo-Inositol 3,4,5,6-tetrakisphosphate <=> ADP + 1D-myo-Inositol 1,3,4,5,6-pentakisphosphate (R03479)

Pathways:
- Inositol phosphate metabolism (map00562)
- Metabolic pathways (map01100)
- Phosphatidylinositol signaling system (map04070)

Modules:
- Inositol phosphate metabolism, Ins(1,3,4)P3 => phytate (M00132)

Functional classification:
- Enzymes > 2. Transferases > 2.7  Transferring phosphorus-containing groups > 2.7.1  Phosphotransferases with an alcohol group as acceptor > 2.7.1.134  inositol-tetrakisphosphate 1-kinase
- Enzymes > 2. Transferases > 2.7  Transferring phosphorus-containing groups > 2.7.1  Phosphotransferases with an alcohol group as acceptor > 2.7.1.159  inositol-1,3,4-trisphosphate 5/6-kinase

Genes in model organisms:
- Homo sapiens (human): ITPK1
- Mus musculus (house mouse): Itpk1
- Arabidopsis thaliana (thale cress): AT4G08170, AT4G33770, ITPK1
- Rattus norvegicus (rat): Itpk1
- Danio rerio (zebrafish): itpk1b, itpk1a
- Oryza sativa japonica (Japanese rice): ITPK4, DSM3, ITPK3, ITPK1, ITPK5

Cross-references:
- GO: 0052726 0052725 0047325

References:
- Wilson MP and Majerus PW. Isolation of inositol 1,3,4-trisphosphate 5/6-kinase, cDNA cloning and expression of the recombinant enzyme. J Biol Chem 271:11904-10 (1996) PMID:8662638
- Wilson MP and Majerus PW. Characterization of a cDNA encoding Arabidopsis thaliana inositol 1,3,4-trisphosphate 5/6-kinase. Biochem Biophys Res Commun 232:678-81 (1997) PMID:9126335
